Pathway: (R)-pantothenate biosynthesis
Organism: Xanthomonas campestris pv. campestris (strain 8004)

Class: Cofactor biosynthesis

Sub-pathway: (R)-pantoate from 3-methyl-2-oxobutanoate
Step 1 of 2: 3-methyl-2-oxobutanoate hydroxymethyltransferase, gene panB (XC_2468), UniProt Q4UTV5, EC 2.1.2.11
  (6R)-5,10-methylene-5,6,7,8-tetrahydrofolate + 3-methyl-2-oxobutanoate + H2O = 2-dehydropantoate + (6S)-5,6,7,8-tetrahydrofolate [RHEA:11824]
  Cofactors: Mg(2+)
  Location: Cytoplasm
  Function: Catalyzes the reversible reaction in which hydroxymethyl group from 5,10-methylenetetrahydrofolate is transferred onto alpha-ketoisovalerate to form ketopantoate.
  Evidence for the pathway: by sequence model

Sub-pathway: beta-alanine from L-aspartate
Step 1 of 1: Aspartate 1-decarboxylase, gene panD (XC_2466), UniProt Q4UTV7, EC 4.1.1.11
  L-aspartate + H(+) = beta-alanine + CO2 [RHEA:19497]
  Cofactors: pyruvate
  Location: Cytoplasm
  Evidence for the pathway: by sequence model

Sub-pathway: (R)-pantothenate from (R)-pantoate and beta-alanine
Step 1 of 1: Pantothenate synthetase, gene panC (XC_2467), UniProt Q4UTV6, EC 6.3.2.1
  (R)-pantoate + beta-alanine + ATP = (R)-pantothenate + AMP + diphosphate + H(+) [RHEA:10912]
  Location: Cytoplasm
  Evidence for the pathway: by sequence model
